# SUMO3 (small ubiquitin like modifier 3)

Organism: Homo sapiens
Source: CollecTRI2
Regulator class: candidate transcription cofactor
Content: signed links from curated resources and from text mining of abstracts (ExTRI2); counts in brackets are statements of an increase or a decrease

Activated targets (1):
- NFATC1 (nuclear factor of activated T cells 1): ExTRI2; PMID 32049023

Targets with no sign in the literature, given a positive sign by the database's default rules (1):
- GLA (galactosidase alpha): ExTRI2; PMID 25550698
